# YcjW regulon

Organism: Enterobacter sp. 638
Source: RegPrecise 3
Regulator type: Transcription factor
Regulation mode: repressor
Size: 9 genes in 2 operons
Method: comparative genomics reconstruction; positions are relative to the first gene's start codon

Regulated operons:
Operon Ent638_2157
  Site: TCATGGGACCGCTACCACGC at -33 (score 6.2)
  Ent638_2157: Multiple sugar ABC transporter, ATP-binding protein
Operon sucP-ycjN-ycjO-ycjP-ycjQ-ycjR-ycjS-ycjT
  Site: TCGTGGGACCGCTACCATGG at -16 (score 6.3)
  sucP (Ent638_2165): Putative sucrose phosphorylase (EC 2.4.1.7)
  ycjN (Ent638_2164): Sugar ABC transport system, periplasmic binding protein YcjNN
  ycjO (Ent638_2163): Sugar ABC transport system, permease protein YcjO
  ycjP (Ent638_2162): Sugar ABC transport system, permease protein YcjP
  ycjQ (Ent638_2161): Uncharacterized zinc-type alcohol dehydrogenase-like protein YcjQ
  ycjR (Ent638_2160): Sugar phosphate isomerases/epimerases family protein YcjR
  ycjS (Ent638_2159): Uncharacterized oxidoreductase YcjS
  ycjT (Ent638_2158): Uncharacterized glycosyl hydrolase YcjT EC=3.2.1.-

Biological process: Sugar utilization
Regulator family: LacI
Regulator locus tag: Ent638_2155
Regulog: YcjW - Enterobacteriales
